Organism: Homo sapiens
Source: Wang, function

Members (24):
- ARF1, ARF4, ARHGAP1, CDC42, DNM1, EEF1A1, EEF2, EEF2K, GNAS, MFN2, NRAS, PA2G4, RAB3A, RAB5A, RAC1, RAC3, RALA, RAP1A, RAP2A, RGS16, RIT2, SEPTIN4, TERF2IP, USP6NL

Category: GTPase